3,7-dideoxy-D-threo-hepto-2-amino-6-ulosonate (cpd15856) in ModelSEED biochemistry

formula C7H13NO5, charge 0, mass 191.0

BiGG dohau

Formed in:
- L-Aspartate4-semialdehyde + 6-deoxy-5-ketomannitol 1-phosphate <=> Glyceraldehyde3-phosphate + 3,7-dideoxy-D-threo-hepto-2-amino-6-ulosonate (rxn10495)
Consumed in:
- H2O + NAD + 3,7-dideoxy-D-threo-hepto-2-amino-6-ulosonate <=> NADH + NH3 + H+ + 3,7-dideoxy-D-threo-hepto-2,6-diulosonate (rxn10501)